MNXR131135: protein-S-isoprenylcysteine O-methyltransferase

Reaction: S-adenosyl-L-homocysteine (MNXM1102167) + S-Decyl-Leu-Ala-Arg-Tyr-Lys-Cys methyl ester (MNXM169060) = (S)-S-adenosyl-L-methionine (MNXM1363766) + S-Decyl-Leu-Ala-Arg-Tyr-Lys-Cys (MNXM169059)
Not balanced or not checked.
EC numbers: 2.1.1.100 (protein-S-isoprenylcysteine O-methyltransferase)

The same reaction in each source database:
- SABIO-RK 12179: S-Adenosyl-L-methionine + S-Decyl-Leu-Ala-Arg-Tyr-Lys-Cys = S-Adenosyl-L-homocysteine + S-Decyl-Leu-Ala-Arg-Tyr-Lys-Cys methyl ester
